Cytochalasin D
Bos taurus, Comparative Toxicogenomics Database, MeSH D015638

Cytochalasin D results in decreased uptake of protein:
- ALB (PMID 10581208)

Interactions in context:
- Cytochalasin D inhibits the reaction [INS protein results in increased uptake of Glucose] (PMID 11340092)

Effects on cell and tissue processes:
- Cytochalasin D results in decreased positive regulation of cell population proliferation, in Pulmonary Artery, Endothelial Cells, Cells, Cultured (PMID 11178103)
- Cytochalasin D inhibits the reaction [Resveratrol results in increased regulation of cell shape], in Pulmonary Artery, Endothelial Cells, Cells, Cultured (PMID 11178103)
